N-butyrylglucosamine
Homo sapiens, Comparative Toxicogenomics Database, MeSH C502362

N-butyrylglucosamine results in increased expression of mRNA:
- AFP, CPEB4, CTSK, GLUL, GSTA2, KCNIP3, MFN1, MYL6, NEDD8, NEO1, NXF1, PAPPA, PCGF5, PLOD2, RPS27, RTN1, SLC35B3, SMPD1, SOD2, SON, XPO1 (PMID 16142878)

N-butyrylglucosamine results in decreased expression of mRNA:
- IGKC, NIN (PMID 16142878)
